flavone acetic acid
Homo sapiens, Comparative Toxicogenomics Database, MeSH C049328

Interactions in context:
- XIAP protein results in increased susceptibility to flavone acetic acid (PMID 10815900)
